Phenylalanine metabolism in Acinetobacter baumannii AYE
Subsystem of Curated model of A. baumannii AYE (BioModels MODEL2406250007), a genome-scale metabolic model of Acinetobacter baumannii AYE. It holds 11 reactions and 29 genes.

1. Phenylalanine transaminase, EC 2.6.1.57, 2.6.1.5, 2.6.1.9, 2.6.1.1
   2-Oxoglutarate + L-Phenylalanine <=> L-Glutamate + Phenylpyruvate  (cytosol)
   Genes: ABAYE_RS05270 or ABAYE_RS15590 or ABAYE_RS18830

2. Phenylpyruvate:oxygen oxidoreductase (hydroxylating,decarboxylating), EC 1.13.11.27
   O2 + Phenylpyruvate => 2-Hydroxyphenylacetate + CO2  (cytosol)
   Genes: ABAYE_RS00875

3. FLAVO3
   2-Hydroxyphenylacetate <=> 3-4-Dihydroxyphenylacetate  (cytosol)
   Genes: ABAYE_RS01180 or ABAYE_RS02690 or ABAYE_RS13050 or ABAYE_RS13085

4. N-Benzoylglycine amidohydrolase, EC 3.5.1.32
   N-Benzoylglycine + H2O <=> Benzoate + Glycine  (cytosol)
   Genes: ABAYE_RS15375

5. GCN5
   CoA + Phenylacetylglycine <=> Glycine + Phenylacetyl-CoA  (cytosol)
   Genes: ABAYE_RS03025 or ABAYE_RS03670 or ABAYE_RS07930 or ABAYE_RS08700 or ABAYE_RS08895 or ABAYE_RS09345 or ABAYE_RS10950 or ABAYE_RS11935 or ABAYE_RS12375 or ABAYE_RS12475 or ABAYE3572 or ABAYE_RS19960 or ABAYE_RS18345 or ABAYE_RS18885

6. Phenylacetate-CoA ligase, EC 6.2.1.30
   ATP + CoA + Phenylacetic acid <=> AMP + Phenylacetyl-CoA + Diphosphate  (cytosol)
   Genes: ABAYE_RS11930

7. AOP
   L-Phenylalanine <=> 2 Phenylacetamide  (cytosol)
   Genes: ABAYE_RS03640

8. Amidase, EC 3.5.1.11, 3.5.1.4
   H2O + 2 Phenylacetamide <=> Ammonium + Phenylacetic acid  (cytosol)
   Genes: ABAYE_RS08820 or ABAYE_RS12205

9. Aldehyde dehydrogenase (phenylacetaldehyde, NAD), EC 1.2.1.5, 1.2.1.39
   H2O + NAD+ + Phenylacetaldehyde <=> 2 H+ + NADH + Phenylacetic acid  (cytosol)
   Genes: ABAYE_RS08880

10. D Amino acid dehydrogenase  phe D
   FAD + H2O + D-phenylalanine => FADH2 + Ammonium + Phenylpyruvate  (cytosol)

11. CAOPTT
   O2 + Phenethylamine <=> Hydrogen peroxide + Ammonium + Phenylacetaldehyde  (cytosol)
   Genes: tynA [ABAYE_RS08870]